Regulator: trimipramine
Type: chemical
Organism: Homo sapiens
Identifier: CHEBI:9738

Targets:
- trimipramine (chemical) down-regulates the activity of SLC6A2 by chemical inhibition. PMID 9537821
- trimipramine (chemical) down-regulates the activity of SLC6A3 by chemical inhibition. PMID 9537821
- trimipramine (chemical) down-regulates the activity of SLC6A4 by chemical inhibition. PMID 9537821